S-adenosyl-L-methionine biosynthesis in Staphylococcus aureus (strain MW2)

Class: Amino-acid biosynthesis

Sub-pathway: S-adenosyl-L-methionine from L-methionine
Step 1 of 1: S-adenosylmethionine synthase, gene metK (MW1728), UniProt Q8NVZ9, EC 2.5.1.6
  L-methionine + ATP + H2O = S-adenosyl-L-methionine + phosphate + diphosphate [RHEA:21080]
  Cofactors: Mg(2+), K(+)
  Location: Cytoplasm
  Function: Catalyzes the formation of S-adenosylmethionine (AdoMet) from methionine and ATP. The overall synthetic reaction is composed of two sequential steps, AdoMet formation and the subsequent tripolyphosphate hydrolysis which occurs prior to release of AdoMet from the enzyme.
  Evidence for the pathway: by sequence model
